Operon: mltF
Species: Escherichia coli K-12 MG1655
Database: RegulonDB 14.5
Location: 2695801-2697357, forward strand
Promoter sequences: the transcription start is the capital letter

Genes in order:
1. mltF (b2558): membrane-bound lytic murein transglycosylase F

Transcription units:
- mltF, from promoter mltFp (sigma70), start -34 from mltF, sequence ggtttacgcaaaatgccgctcatttatgagtaaacctttcactattattacgttttttcaAgctgggacgcgcacgacaca; activated by Rob. Weak evidence.
